OptFlux repository model iMH805_775: Alanine and Aspartate Metabolism
Organism: Saccharomyces cerevisiae
11 reactions.

1. L-alanine transaminase, EC 2.6.1.2
   2-Oxoglutarate + L-Alanine <-> L-Glutamate + Pyruvate  (cytoplasm)

2. asparagine synthase (glutamine-hydrolysing), EC 6.3.5.4
   L-Aspartate + ATP + L-Glutamine + H2O <-> AMP + L-Asparagine + L-Glutamate + H+ + Diphosphate  (cytoplasm)
   Evidence: PMID 9881155

3. asparagine synthase (glutamine-hydrolysing), EC 6.3.5.4
   L-Aspartate + ATP + L-Glutamine + H2O <-> AMP + L-Asparagine + L-Glutamate + H+ + Diphosphate  (cytoplasm)
   Evidence: PMID 9881155

4. aspartate transaminase, EC 2.6.1.1
   2-Oxoglutarate + L-Aspartate <-> L-Glutamate + Oxaloacetate  (cytoplasm)
   Evidence: PMID 1859361

5. L-alanine transaminase, mitochondrial, EC 2.6.1.2
   2-Oxoglutarate + L-Alanine <-> L-Glutamate + Pyruvate  (mitochondrion)

6. aspartate transaminase, EC 2.6.1.1
   2-Oxoglutarate + L-Aspartate <-> L-Glutamate + Oxaloacetate  (mitochondrion)
   Evidence: PMID 1482685

7. aspartate kinase, EC 2.7.2.4
   L-Aspartate + ATP <-> 4-Phospho-L-aspartate + ADP  (cytoplasm)
   Evidence: PMID 9315655

8. aspartate-semialdehyde dehydrogenase, EC 1.2.1.11
   4-Phospho-L-aspartate + H+ + NADPH <-> L-Aspartate 4-semialdehyde + NADP+ + Phosphate  (cytoplasm)
   Evidence: PMID 2570346

9. aspartate transaminase, peroxisomal, EC 2.6.1.1
   2-Oxoglutarate + L-Aspartate <-> L-Glutamate + Oxaloacetate  (peroxisome)
   Evidence: PMID 9288922

10. homocysteine S-methyltransferase, EC 2.1.1.10
   S-Adenosyl-L-methionine + L-Homocysteine <-> S-Adenosyl-L-homocysteine + H+ + L-Methionine  (cytoplasm)
   Evidence: PMID 11013242

11. homocysteine S-methyltransferase, EC 2.1.1.10
   S-Adenosyl-L-methionine + L-Homocysteine <-> S-Adenosyl-L-homocysteine + H+ + L-Methionine  (cytoplasm)
   Evidence: PMID 11013242